TTK (TTK protein kinase)
Homo sapiens, PhosphoSitePlus kinase-substrate dataset

Notation: residue and position, then seven residues on each side, with modifiable residues in lower case

Substrates (15):
- ABL1 (ABL proto-oncogene 1, non-receptor tyrosine kinase): T735 DTEWRSVtLPRDLQS (in vivo and in vitro)
- ARHGEF17 (Rho guanine nucleotide exchange factor 17): T1007 APsLEDVtKQYMLNL (in vitro); T944 DEGsQDQtGsLsRAR (in vitro); T751 AATSEEPtGFSVDSN (in vitro)
- BLM (BLM RecQ like helicase): S1296 TsPAEDssPGISLSs (in vivo); S1290 QKYSEWTsPAEDssP (in vivo); S144 KKLEFSssPDSLSTI in BLM_N (in vivo)
- BUB1B (BUB1 mitotic checkpoint serine/threonine kinase B): S670 TLsIkkLsPIIEDsR (in vivo); S1043 WkVGkLtsPGALLFQ (in vivo); S435 REAELLtsAEkRAEM (in vivo); S543 LsEkKNksPPADPPR (in vivo)
- CDCA8 (cell division cycle associated 8): T230 DskEIFLtVPVGGGE in Borealin (in vitro); T94 AtADLDItEINkLtA (in vitro); T169 KRssRANtVtPAVGR in Borealin (in vitro); T88 QALEEAAtADLDItE (in vitro); S238 VPVGGGEsLRLLAsD in Borealin (in vitro)
- CHEK2 (checkpoint kinase 2): T68 SsLEtVstQELYsIP (in vitro)
- HSP90AA1 (heat shock protein 90 alpha family class A member 1): T115 GtIAksGtkAFMEAL in HATPase_c (in vitro)
- HSPA9 (heat shock protein family A (Hsp70) member 9): T62 VVGIDLGtTNsCVAV in HSP70 (in vitro); S65 IDLGtTNsCVAVMEG in HSP70 (in vitro)
- MAD1L1 (mitotic arrest deficient 1 like 1): S22 RsLNNFIsQRVEGGs (in vitro); S610 ELKKQVEsAELkNQR in MAD (in vitro); S62 AEQIRSksHLIQVER in MAD (in vitro); T8 MEDLGENtMVLstLR (in vitro); S598 AAASLPsskEVAELK in MAD (in vitro); T716 LELFSRQtVA_____ in MAD (in vivo and in vitro); T323 SWERLDQtMGLSIRT in MAD (in vitro); T624 RLkEVFQtkIQEFRK in MAD (in vitro)
- MAP4 (microtubule associated protein 4): S928 SRLAtNtsAPDLkNV in Tubulin-binding (in vivo and in vitro); T927 LSRLAtNtsAPDLkN in Tubulin-binding (in vivo and in vitro)
- NCAPH2 (non-SMC condensin II complex subunit H2): S492 FVQEtELsQRIRDWE in CNDH2_C (in vivo and in vitro)
- RMI2 (RecQ mediated genome instability 2): S112 MGVVQACsPEPCLQA in RMI2 (in vivo)
- SLC4A4 (solute carrier family 4 member 4): S12 AVLDRGAsFLKHVCD (in vivo)
- TTK (TTK protein kinase): S742 QQIINQIsKLHAIID in Pkinase (in vitro); T46 NKISADttDNsGTVN (in vivo); T288 sPDCDVktDDsVVPC (in vivo and in vitro); T33 kFkNEDLtDELsLNK (in vivo and in vitro); S321 SkPsGNDsCELRNLk (in vivo); T12 DLsGRELtIDsIMNk (in vivo and in vitro); T371 LLAkLEEtkEyQEPE (in vivo); T849 HNSsSsktFEkkRGK (in vitro); T795 HPYVQIQtHPVNQMA (in vitro); T686 VkDSQVGtVNYMPPE in Pkinase (in vivo and in vitro); S821 GQLVGLNsPNsILkA (in vitro); T676 NQMQPDttsVVkDSQ in Pkinase (in vivo and in vitro); S847 ESHNSsSsktFEkkR (in vitro); S7 _MEsEDLsGRELtID (in vivo); S362 TLKNktEssLLAkLE (in vitro); T45 LNKISADttDNsGTV (in vivo); S49 SADttDNsGTVNQIM (in vivo); T805 VNQMAkGttEEMkyV (in vitro); S80 EkNSVPLsDALLNkL (in vitro); S824 VGLNsPNsILkAAkT (in vitro); T564 LEEADNQtLDSYRNE in Pkinase (in vitro); S37 EDLtDELsLNKISAD (in vivo and in vitro); T806 NQMAkGttEEMkyVL (in vitro); T675 ANQMQPDttsVVkDS in Pkinase (in vivo and in vitro); S363 LKNktEssLLAkLEE (in vivo and in vitro); S845 GGESHNSsSsktFEk (in vitro); T360 sITLKNktEssLLAk (in vivo and in vitro); S582 LNkLQQHsDkIIRLY in Pkinase (in vitro); S436 VFSVskQsPPIsTSk (in vitro); Y811 GttEEMkyVLGQLVG (in vitro); S15 GRELtIDsIMNkVRD (in vivo and in vitro); S677 QMQPDttsVVkDSQV in Pkinase (in vivo and in vitro)
- USP16 (ubiquitin specific peptidase 16): S415 VEDEDQDsEEEKDND in UCH (in vivo); T554 EVLtssPtRNLNGAY in UCH (in vivo); S552 DLEVLtssPtRNLNG in UCH (in vivo)
